Organism: Atriplex hortensis (Mountain spinach)

Sub-pathway: betaine aldehyde from choline (monooxygenase route)
Step 1 of 1: Choline monooxygenase, chloroplastic, gene CMO, UniProt Q9LKN0, EC 1.14.15.7
  choline + 2 reduced [2Fe-2S]-[ferredoxin] + O2 + 2 H(+) = betaine aldehyde hydrate + 2 oxidized [2Fe-2S]-[ferredoxin] + H2O [RHEA:17769]
  Cofactors: [2Fe-2S] cluster, Fe cation, Mg(2+)
  Location: Plastid, chloroplast stroma
  Function: Catalyzes the first step of the osmoprotectant glycine betaine synthesis.

Sub-pathway: betaine from betaine aldehyde
Step 1 of 1: Betaine aldehyde dehydrogenase, chloroplastic, UniProt P42757, EC 1.2.1.8
  betaine aldehyde + NAD(+) + H2O = glycine betaine + NADH + 2 H(+) [RHEA:15305]
  Location: Plastid, chloroplast

Pathway: betaine biosynthesis via choline pathway (amine and polyamine biosynthesis) in Atriplex hortensis (Mountain spinach).
